Trim16 (MGI:MGI:2137356)
Organism: Mus musculus
Type: Gene Ontology causal activity model

Other statements:
- Trim16 (located in cytoplasm) [PMID 11919186]